utp4 (ZFIN:ZDB-GENE-040426-2466)
GO-CAM causal activity model. Organism: Danio rerio.

Annotated activities:
- utp4 has no recorded molecular function [GO_REF:0000015]
- utp4 acts causally upstream of or within hepaticobiliary system process [PMID 24147052]